Ortholog: Epstein-Barr virus induced gene 2
KEGG ortholog K04305
Symbol: EBI2

Functional classification
* KEGG Orthology (KO) > Brite Hierarchies > Protein families: signaling and cellular processes > G protein-coupled receptors
* G protein-coupled receptors > Rhodopsin family > Others > Oxysterol

Genes in model organisms
* Homo sapiens (human): GPR183
* Mus musculus (house mouse): Gpr183
* Rattus norvegicus (rat): Gpr183
* Danio rerio (zebrafish): gpr183b, gpr183a, si:ch211-184m13.4

Cross-references
* GO: 0008142

References
* Birkenbach M et al. Epstein-Barr virus-induced genes: first lymphocyte-specific G protein-coupled peptide receptors. J Virol 67:2209-20 (1993) PMID:8383238
